Organism: Methylocella silvestris (strain DSM 15510 / CIP 108128 / LMG 27833 / NCIMB 13906 / BL2)

Member: Glycogen synthase, gene glgA (Msil_0213), UniProt B8EN59, EC 2.4.1.21
  [(1->4)-alpha-D-glucosyl](n) + ADP-alpha-D-glucose = [(1->4)-alpha-D-glucosyl](n+1) + ADP + H(+) [RHEA:18189]
  Evidence for the pathway: by sequence model

Pathway: glycogen biosynthesis (glycan biosynthesis) in Methylocella silvestris (strain DSM 15510 / CIP 108128 / LMG 27833 / NCIMB 13906 / BL2).
